Organism: Acidithiobacillus ferrooxidans (strain ATCC 23270 / DSM 14882 / CIP 104768 / NCIMB 8455) (Ferrobacillus ferrooxidans (strain ATCC 23270))

Sub-pathway: lipid IV(A) from (3R)-3-hydroxytetradecanoyl-[acyl-carrier-protein] and UDP-N-acetyl-alpha-D-glucosamine
Step 2 of 6: UDP-3-O-acyl-N-acetylglucosamine deacetylase, gene lpxC (AFE_0223), UniProt B7J3W7, EC 3.5.1.108
  a UDP-3-O-[(3R)-3-hydroxyacyl]-N-acetyl-alpha-D-glucosamine + H2O = a UDP-3-O-[(3R)-3-hydroxyacyl]-alpha-D-glucosamine + acetate [RHEA:67816]
  Cofactors: Zn(2+)
  Function: Catalyzes the hydrolysis of UDP-3-O-myristoyl-N-acetylglucosamine to form UDP-3-O-myristoylglucosamine and acetate, the committed step in lipid A biosynthesis.
  Evidence for the pathway: by sequence model
Step 6 of 6: Tetraacyldisaccharide 4'-kinase, gene lpxK (AFE_0489), UniProt B7J512, EC 2.7.1.130
  a lipid A disaccharide + ATP = a lipid IVA + ADP + H(+) [RHEA:67840]
  Evidence for the pathway: by sequence model

Pathway: lipid IV(A) biosynthesis (glycolipid biosynthesis) in Acidithiobacillus ferrooxidans (strain ATCC 23270 / DSM 14882 / CIP 104768 / NCIMB 8455) (Ferrobacillus ferrooxidans (strain ATCC 23270)).
